Slco2a1 (MGI:MGI:1346021)
Organism: Mus musculus
Type: Gene Ontology causal activity model

Annotated activities:
- Slco2a1 acts causally upstream of or within prostaglandin transport [direct assay: PMID 10484490]
- Slco2a1 has prostaglandin transmembrane transporter activity [direct assay: PMID 10484490]
Other statements:
- Slco2a1 (located in plasma membrane) [curator inference: PMID 10484490]